Before LH surge, Follicle-stimulating hormone (FSH) regulates E2 and antioxidants with a redox balance in granulosa cells
Ovulation: A consequence of acute inflammation cultivated by E2-induced reactive oxygen species and triggered by progesterone withdrawal. Ying-Hsi Chen, et al. Tzu Chi Med J. 2025;37(4). PMC12574995, F1

Before LH surge, Follicle-stimulating hormone (FSH) regulates E2 and antioxidants with a redox balance in granulosa cells. FSH binds to its receptor (FSHR) in granulosa cells, activating the protein kinase A signaling pathway, which subsequently regulates β-catenin (CTNNB1). CTNNB1 promotes the expression of aromatase, an enzyme responsible for converting androgens into E2. E2 directly promotes ROS production, leading to the activation of the NF-κB signaling pathway. Concurrently, by binding to ER, E2 enhances antioxidant capacity, thus maintaining a balance between ROS and antioxidants to ensure cellular stability and function
